Heme O biosynthesis in Acidovorax ebreus (strain TPSY) (Diaphorobacter sp. (strain TPSY))

Class: Porphyrin-containing compound metabolism

Sub-pathway: heme O from protoheme
Step 1 of 1: Protoheme IX farnesyltransferase, gene ctaB (Dtpsy_2850), UniProt B9MF14, EC 2.5.1.141
  heme b + (2E,6E)-farnesyl diphosphate + H2O = Fe(II)-heme o + diphosphate [RHEA:28070]
  Location: Cell inner membrane; Multi-pass membrane protein
  Function: Converts heme B (protoheme IX) to heme O by substitution of the vinyl group on carbon 2 of heme B porphyrin ring with a hydroxyethyl farnesyl side group.
  Evidence for the pathway: by sequence model
